Mitophagy
KEGG network variation map nt06421, Homo sapiens
Category: 

Members:
PINK1-Parkin-mediated MFN2 degradation (N01052): PINK1 -> PRKN -| MFN1/2
Mutation-inactivated PINK1 to PINK1-Parkin-mediated MFN2 degradation (N01053): PINK1* // PRKN // MFN1/2
Mutation-inactivated PRKN to PINK1-Parkin-mediated MFN2 degradation (N01054): PRKN* // MFN1/2
PINK-Parkin-mediated autophagosome formation (N01137): PINK1 -> PRKN -> (CISD1,CISD2,FAF2,FKBP8,TOMM70,HK1) == (SQSTM1,OPTN,NDP52,TAX1BP1,NBR1) == LC3
Mutation-inactivated OPTN to PINK-Parkin-mediated autophagosome formation (N01138): PINK1 -> PRKN -> (CISD1,CISD2,FAF2,FKBP8,TOMM70,HK1) // OPTN*
Mutation-inactivated p62 to PINK-Parkin-mediated autophagosome formation (N01139): PINK1 -> PRKN -> (CISD1,CISD2,FAF2,FKBP8,TOMM70,HK1) // SQSTM1* // LC3
TBK1-mediated autophagosome formation (N01140): TBK1 -> (SQSTM1,OPTN,NDP52,TAX1BP1,NBR1) == LC3-II
Mutation-inactivated TBK1 to TBK1-mediated autophagosome formation (N01141): TBK1* // (SQSTM1,OPTN,NDP52,TAX1BP1,NBR1) == LC3-II

Diseases:
Parkinson disease (PD) (H00057)
Amyotrophic lateral sclerosis (ALS) (H00058)
